coiled-coil domain-containing protein 39
KEGG ortholog K23729
Symbol: CCDC39

[Diseases]
  Primary ciliary dyskinesia (H00564)

[Functional classification]
  KEGG Orthology (KO) > Brite Hierarchies > Protein families: signaling and cellular processes > Cilium and associated proteins
  KEGG Orthology (KO) > Brite Hierarchies > Protein families: signaling and cellular processes > Domain-containing proteins not elsewhere classified
  Cilium and associated proteins > Motile cilia and associated proteins > 96 nano-molecular ruler
  Domain-containing proteins not elsewhere classified > Other domain-containing proteins > Others

[Genes in model organisms]
  Homo sapiens (human): CCDC39
  Mus musculus (house mouse): Ccdc39
  Drosophila melanogaster (fruit fly): Ccdc39
  Rattus norvegicus (rat): Ccdc39

[References]
  Merveille AC et al. CCDC39 is required for assembly of inner dynein arms and the dynein regulatory complex and for normal ciliary motility in humans and dogs. Nat Genet 43:72-8 (2011) doi:10.1038/ng.726
